MNXR118814: ginsenosidase type IV

Reaction: D-glucose + L-rhamnopyranose + (20S)-ginsenoside F1 = (20S)-ginsenoside Re + 2 H2O
Mass and charge balanced.
Compounds:
- D-glucose (MNXM1364061; chebi:4167), C6H12O6, charge 0, SMILES OC[C@H]1OC(O)[C@H](O)[C@@H](O)[C@@H]1O
- L-rhamnopyranose (MNXM1364300; chebi:62346), C6H12O5, charge 0, SMILES C[C@@H]1OC(O)[C@H](O)[C@H](O)[C@H]1O
- (20S)-ginsenoside F1 (MNXM728152; chebi:77150), C36H62O9, charge 0, SMILES CC(C)=CCC[C@](C)(O[C@@H]1O[C@H](CO)[C@@H](O)[C@H](O)[C@H]1O)[C@H]1CC[C@]2(C)[C@@H]1[C@H](O)C[C@@H]1[C@@]3(C)CC[C@H](O)C(C)(C)[C@@H]3[C@@H](O)C[C@]12C
- (20S)-ginsenoside Re (MNXM54984; chebi:77148), C48H82O18, charge 0, SMILES CC(C)=CCC[C@](C)(O[C@@H]1O[C@H](CO)[C@@H](O)[C@H](O)[C@H]1O)[C@H]1CC[C@]2(C)[C@@H]1[C@H](O)C[C@@H]1[C@@]3(C)CC[C@H](O)C(C)(C)[C@@H]3[C@@H](O[C@@H]3O[C@H](CO)[C@@H](O)[C@H](O)[C@H]3O[C@@H]3O[C@@H](C)[C@H](O)[C@@H](O)[C@H]3O)C[C@]12C
- H2O (WATER; mnx:WATER), H2O, charge 0, SMILES [H]O[H]
EC numbers: 3.2.1.194 (ginsenosidase type IV)

The same reaction in each source database:
- MetaCyc RXN-14628: ginsenoside Re + 2 H2O => ginsenoside F1 + L-rhamnopyranose + D-glucopyranose
- ModelSEED rxn42425: 2 H2O + Ginsenoside Re = D-Glucose + L-Rhamnose + Ginsenoside F1
